MNXR118600: reaction in the MetaNetX namespace

Reaction: 4-amino-5-hydroxy-3-(all-trans-hexaprenyl)benzoate + 2 an oxidized ferredoxin [iron-sulfur] cluster + H2O = 4-amino-3-(all-trans-hexaprenyl)benzoate + 2 a reduced ferredoxin [iron-sulfur] cluster + 2 H(+) + O2
Mass and charge balanced.
EC numbers: 1.14.15.M57

The same reaction in each source database:
- MetaCyc RXN-14292: 3-all trans-hexaprenyl-4-aminobenzoate + 2 a reduced ferredoxin [iron-sulfur] cluster + dioxygen + 2 H+ => 3-all trans-hexaprenyl-4-amino-5-hydroxybenzoate + 2 an oxidized ferredoxin [iron-sulfur] cluster + H2O
